Relations of Homo sapiens MED7 in Comparative Toxicogenomics Database, through Pathway Commons
Pathway Commons computed the links between genes from records about chemicals. Many just mean that two genes share a chemical or a treatment in the cited papers.

MED7 has its expression controlled by INS [PMID 28628672].
MED7 is affected by (-)-epigallocatechin 3-gallate [PMID 22079256]; 3-isobutyl-1-methyl-7H-xanthine [PMID 28628672]; 4,4'-sulfonyldiphenol [PMID 28628672]; CGP 52608 [PMID 28238834]; Delta(9)-tetrahydrocannabinol [PMID 29691375]; atrazine [PMID 22378314]; benzo[a]pyrene [PMID 27901495]; bisphenol F [PMID 28628672]; copper(II) sulfate [PMID 19549813]; dexamethasone [PMID 28628672]; doxorubicin [PMID 29803840]; geldanamycin [PMID 26705709]; hydrogen peroxide [PMID 20044591]; indometacin [PMID 28628672]; isobutanol [PMID 29432896]; ozone [PMID 35430440]; potassium chromate [PMID 22079256]; quercetin [PMID 21632981]; tris(2-butoxyethyl) phosphate [PMID 29024780]; urethane [PMID 28818685]; valproic acid [PMID 25979313]; vorinostat [PMID 27188386].
MED7 is in a complex with RORA.